Reaction: N-Succinyl-L-phenylalanyl-glycine <-> N-Succinyl-D-phenylalanyl-glycine (SABIO-RK)

Bacillus cereus: Acting on amino acids and derivatives (EC 5.1.1), BC_0371 (Q81IL5). Source: Prediction and assignment of function for a divergent N-succinyl amino acid racemase (PMID 17603539).
  N-Succinyl-L-phenylalanyl-glycine => N-Succinyl-D-phenylalanyl-glycine; cofactor Mg2+; recombinant; pH 8, 25 °C; Km(N-Succinyl-L-phenylalanyl-glycine) 0.035 M, concentration(Mg2+) 0.01 M, kcat/Km(N-Succinyl-L-phenylalanyl-glycine) 600 M^-1 s^-1, kcat 21 s^-1